Pathway figure: Presents a diagram showing that sympathetic nerves enhance the migratory and invasive capabilities of cancer cells, as well as their perineural invasion, by activating STAT3 via the Beta-AR/PKA signaling pathway
Paper: Recent Advancements in the Relationship Between the Autonomic Nervous System and the Pancreas, Encompassing the Regulation of Regeneration and Apoptosis. Takayoshi Kiba, et al. Cells. 2025 Sep;14(17). PMC12427687, F3
Candidate Homo sapiens genes, from OCR of the figure and alias matching: STAT3, NGF, MMP2, MMP9

Caption: Presents a diagram showing that sympathetic nerves enhance the migratory and invasive capabilities of cancer cells, as well as their perineural invasion, by activating STAT3 via the β-AR/PKA signaling pathway. AC stands for adenylyl cyclase; PKA refers to protein kinase A; and Gsα is the G stimulatory α subunit
